MNXR113528: pentalenolactone-reduced-ferredoxin:oxygen oxidoreductase (pentalenolactone forming)

Reaction: pentalenolactone F (MNXM12600) + 2 a reduced ferredoxin [iron-sulfur] cluster (MNXM169) + 2 H(+) (MNXM1) + O2 (MNXM735438) = 2 an oxidized ferredoxin [iron-sulfur] cluster (MNXM178) + pentalenolactone (MNXM732312) + 2 H2O (WATER)
Mass and charge balanced.
Compounds:
- pentalenolactone F (MNXM12600; chebi:70789), C15H17O5, charge -1, SMILES CC1(C)C[C@H]2C=C(C(=O)[O-])[C@@H]3COC(=O)[C@]4(CO4)[C@]23C1
- a reduced ferredoxin [iron-sulfur] cluster (MNXM169; metacycM:Reduced-ferredoxins), Fe2S2*8, charge 1, SMILES [*][*][Fe+2]1([*][*])[S-2][Fe+3]([*][*])([*][*])[S-2]1
- H(+) (MNXM1; mnx:PROTON), H, charge 1, SMILES [H+]
- O2 (MNXM735438; chebi:15379), O2, charge 0, SMILES O=O
- an oxidized ferredoxin [iron-sulfur] cluster (MNXM178; metacycM:Oxidized-ferredoxins), Fe2S2*8, charge 2, SMILES [*][*][Fe+3]1([*][*])[S-2][Fe+3]([*][*])([*][*])[S-2]1
- pentalenolactone (MNXM732312; chebi:70790), C15H15O5, charge -1, SMILES CC1=C[C@@]23[C@H](C=C(C(=O)[O-])[C@@H]2COC(=O)[C@]32CO2)[C@@H]1C
- H2O (WATER; mnx:WATER), H2O, charge 0, SMILES [H]O[H]
EC numbers: 1.14.19.8 (pentalenolactone synthase)

The same reaction in each source database:
- KEGG R10162 (pentalenolactone-reduced-ferredoxin:oxygen oxidoreductase (pentalenolactone forming)): Pentalenolactone F + Oxygen + 2 Reduced ferredoxin + 2 H+ <=> Pentalenolactone + 2 Oxidized ferredoxin + 2 H2O
- MetaCyc RXN-12653: pentalenolactone F + dioxygen + 2 a reduced ferredoxin [iron-sulfur] cluster + 2 H+ => pentalenolactone + 2 H2O + 2 an oxidized ferredoxin [iron-sulfur] cluster
- ModelSEED rxn40051 (pentalenolactone-reduced-ferredoxin:oxygen oxidoreductase (pentalenolactone forming)): O2 + 2 H+ + 2 Reducedferredoxin + Pentalenolactone F = 2 H2O + 2 Oxidizedferredoxin + Pentalenolactone
